DUSP21 (Homo sapiens): relations recorded in Comparative Toxicogenomics Database

DUSP21 is affected by Resveratrol [PMID 23557933]; benzo[a]pyrene [PMID 27901495]; fulvestrant [PMID 31601247]; vanadyl sulfate [PMID 16330358].